Glycine biosynthesis in Methylorubrum populi (strain ATCC BAA-705 / NCIMB 13946 / BJ001) (Methylobacterium populi)

Class: Amino-acid biosynthesis

Sub-pathway: glycine from L-serine
Step 1 of 1: Serine hydroxymethyltransferase, gene glyA (Mpop_3366), UniProt B1ZJN1, EC 2.1.2.1
  (6R)-5,10-methylene-5,6,7,8-tetrahydrofolate + glycine + H2O = (6S)-5,6,7,8-tetrahydrofolate + L-serine [RHEA:15481]
  Cofactors: pyridoxal 5'-phosphate
  Location: Cytoplasm
  Function: Catalyzes the reversible interconversion of serine and glycine with tetrahydrofolate (THF) serving as the one-carbon carrier. This reaction serves as the major source of one-carbon groups required for the biosynthesis of purines, thymidylate, methionine, and other important biomolecules. Also exhibits THF-independent aldolase activity toward beta-hydroxyamino acids, producing glycine and aldehydes, via a retro-aldol mechanism.
  Evidence for the pathway: by sequence model
